Relations of Homo sapiens MIR616 in Comparative Toxicogenomics Database, through Pathway Commons

MIR616 is affected by 17beta-estradiol [PMID 22113133]; Didecyldimethylammonium [PMID 32763356]; Silver [PMID 24974767]; aflatoxin B1 [PMID 30157460]; benzo[a]pyrene [PMID 32234424]; methylisothiazolinone [PMID 31629900]; methylparaben [PMID 31745603]; microcystin-LR [PMID 29518473]; sodium arsenite [PMID 34032870].